Pathway figure: Integrated multi-omics visualization of the BIA biosynthesis pathway in Coptis species
Paper: Multi-omics analysis reveals structural and transcriptional regulation specificity underlying differential benzylisoquinoline alkaloid accumulation in Coptis. Xufang Tian, et al. Hortic Res. 2026 Mar;13(3). PMC12977165, F4
Possible Homo sapiens genes, matched automatically to the figure's text: SRI, CYP1A2, RNMT

Caption: Integrated multi-omics visualization of the BIA biosynthesis pathway in Coptis species. Gene expression levels of BIA pathway genes are shown upon their corresponding enzymes, and metabolite contents are displayed beneath the structural formulae of the compounds. The biosynthetic pathway is organized into three sections: the early stage (common precursor synthesis), the middle stage (BIA intermediate synthesis), and the late stage (BIA product synthesis)
